Reaction: L-glutamate 5-semialdehyde + NAD(+) + phosphate = NADH + L-glutamyl 5-phosphate + H(+)
Mass and charge balanced.
Compounds:
- L-glutamate 5-semialdehyde (MNXM1093051; chebi:58066), C5H9NO3, charge 0, SMILES [NH3+][C@@H](CCC=O)C(=O)[O-]
- NAD(+) (MNXM8; chebi:57540), C21H26N7O14P2, charge -1, SMILES NC(=O)C1=CC=C[N+]([C@@H]2O[C@H](COP(=O)([O-])OP(=O)([O-])OC[C@H]3O[C@@H](N4C=NC5=C4N=CN=C5N)[C@H](O)[C@@H]3O)[C@@H](O)[C@H]2O)=C1
- phosphate (MNXM9; chebi:43474), HO4P, charge -2, SMILES [H]OP(=O)([O-])[O-]
- NADH (MNXM10; chebi:57945), C21H27N7O14P2, charge -2, SMILES NC(=O)C1=CN([C@@H]2O[C@H](COP(=O)([O-])OP(=O)([O-])OC[C@H]3O[C@@H](N4C=NC5=C4N=CN=C5N)[C@H](O)[C@@H]3O)[C@@H](O)[C@H]2O)C=CC1
- L-glutamyl 5-phosphate (MNXM1280; chebi:58274), C5H8NO7P, charge -2, SMILES [NH3+][C@@H](CCC(=O)OP(=O)([O-])[O-])C(=O)[O-]
- H(+) (MNXM1; mnx:PROTON), H, charge 1, SMILES [H+]

The same reaction in each source database:
- BiGG: L-Glutamate 5-semialdehyde + Nicotinamide adenine dinucleotide + Phosphate = L-Glutamate 5-phosphate + H+ + Nicotinamide adenine dinucleotide - reduced
- SABIO-RK: Phosphate + NAD+ + L-Glutamate 5-semialdehyde = NADH + H+ + L-Glutamyl 5-phosphate
- ModelSEED: NADH + H+ + L-Glutamyl 5-phosphate = NAD + Phosphate + L-Glutamate5-semialdehyde

Names: Glutamate 5 semialdehyde dehydrogenase; glutamate-5-semialdehyde dehydrogenase; G5SD2
EC numbers: 1.2.1.41 (glutamate-5-semialdehyde dehydrogenase)
Source identifiers: BiGG G5SD2, SABIO-RK 11703, ModelSEED rxn09412
MetaNetX MNXR99898
